Reaction: D-Serine amide (MNXM167581) + H2O (WATER) = D-serine (MNXM694) + NH4(+) (MNXM729302)
Not balanced or not checked.
Compounds:
- D-Serine amide (MNXM167581; sabiorkM:27010)
- H2O (WATER; mnx:WATER), H2O, charge 0, SMILES [H]O[H]
- D-serine (MNXM694; chebi:35247), C3H7NO3, charge 0, SMILES [NH3+][C@H](CO)C(=O)[O-]
- NH4(+) (MNXM729302; chebi:28938), H4N, charge 1, SMILES [H][N+]([H])([H])[H]

The same reaction in each source database:
- SABIO-RK: H2O + D-Serine amide = NH3 + D-Serine

Names: D-stereospecific aminopeptidase
EC numbers: 3.4.11.19 (D-stereospecific aminopeptidase)
Source identifiers: SABIO-RK 11807
MetaNetX MNXR130808
